Dichlorvos
Blicca bjoerkna, Comparative Toxicogenomics Database, MeSH D004006

Dichlorvos results in decreased activity of protein:
- ACHE, BCHE (PMID 11246494)
